Poly(ribitol phosphate) teichoic acid biosynthesis in Staphylococcus aureus (strain COL)

Class: Cell wall biogenesis

Member: N-acetylglucosaminyldiphosphoundecaprenol N-acetyl-beta-D-mannosaminyltransferase, gene tarA (SACOL0693), UniProt Q5HI32, EC 2.4.1.187
  UDP-N-acetyl-alpha-D-mannosamine + N-acetyl-alpha-D-glucosaminyl-di-trans,octa-cis-undecaprenyl diphosphate = N-acetyl-beta-D-mannosaminyl-(1->4)-N-acetyl-alpha-D-glucosaminyl di-trans,octa-cis-undecaprenyl diphosphate + UDP + H(+) [RHEA:16053]
  Function: Catalyzes the conversion of GlcNAc-PP-undecaprenol into ManNAc-GlcNAc-PP-undecaprenol, the first committed lipid intermediate in the de novo synthesis of teichoic acid.
  Evidence for the pathway: curator inference
Member: Ribitol-5-phosphate cytidylyltransferase 1, gene tarI1 (SACOL0240), UniProt Q5HJC1, EC 2.7.7.40
  D-ribitol 5-phosphate + CTP + H(+) = CDP-L-ribitol + diphosphate [RHEA:12456]
  Evidence for the pathway: by sequence model
Member: Ribitol-5-phosphate cytidylyltransferase 2, gene tarI2 (SACOL0236), UniProt Q5HJC5, EC 2.7.7.40
  D-ribitol 5-phosphate + CTP + H(+) = CDP-L-ribitol + diphosphate [RHEA:12456]
  Evidence for the pathway: by sequence model
Member: Poly(ribitol-phosphate) alpha-N-acetylglucosaminyltransferase, gene tarM (SACOL1043), UniProt A0A0H2WWV6, EC 2.4.1.70
  4-O-[(D-ribitylphospho)(n)-di{(2R)-glycerylphospho}]-N-acetyl-beta-D-mannosaminyl-(1->4)-N-acetyl-alpha-D-glucosaminyl di-trans,octa-cis-undecaprenyl diphosphate + n UDP-N-acetyl-alpha-D-glucosamine = 4-O-([2-N-acetyl-alpha-D-glucosaminyl-1-D-ribitylphospho](n)-di{[2R]-1-glycerylphospho})-N-acetyl-beta-D-mannosaminyl-(1->4)-N-acetyl-alpha-D-glucosaminyl di-trans,octa-cis-undecaprenyl diphosphate + n UDP + n H(+) [RHEA:21012] PMID:20185825, PMID:25624472, PMID:25697358
  Location: Cytoplasm
  Function: Attaches N-acetyl-alpha-D-glucosamine residues to poly(RboP)-wall teichoic acids (WTAs).
  Evidence for the pathway: experimental (PMID:20185825)
